ipsapirone
Columbidae, Comparative Toxicogenomics Database, MeSH C043077

Interactions in context:
- ipsapirone binds to and results in increased activity of HTR1A protein (PMID 9163561)
